Exchange and demand reactions in Leuconostoc mesenteroides subsp. mesenteroides ATCC 8293
Subsystem of Koduru2022 - Leuconostoc mesenteroides subsp. mesenteroides ATCC 8293 (BioModels MODEL2311240001), a genome-scale metabolic model of Leuconostoc mesenteroides subsp. mesenteroides ATCC 8293. It holds 4 reactions.

Boundary reactions, extracellular, leaves the system: Propionate (n-C3:0); Fe2; Chtn c; Hydrogen peroxide.